EC 3.1.26.4: ribonuclease H (BRENDA) (part 4 of 9)
Reaction: Endonucleolytic cleavage to 5'-phosphomonoester

Budihas, S.R.; Gorshkova, I.; Gaidamakov, S.; Wamiru, A.; Bona, M.K.; Parniak, M.A.; Crouch, R.J.; McMahon, J.B.; Beutler, J.A.; Le Grice, S.F.J. Selective inhibition of HIV-1 reverse transcriptase-associated ribonuclease H activity by hydroxylated tropolones (2005), Nucleic Acids Res., 33, 1249-1256.
Organisms: Escherichia coli, Homo sapiens
Substrates and products: DNA-RNA hybrid + H2O -> ? [Escherichia coli, Homo sapiens]
Inhibitors (-): alpha-thujaplicin (i.e. 2-hydroxy-3-(1-methylethyl)-2,4,6-cycloheptatrien-1-one, slight inhibition) [Escherichia coli]; alpha-thujaplicin (i.e. 2-hydroxy-3-(1-methylethyl)-2,4,6-cycloheptatrien-1-one) [Homo sapiens]; beta-thujaplicin (i.e. 2-hydroxy-4-(1-methylethyl)-2,4,6-cycloheptatrien-1-one, slight inhibition) [Escherichia coli]; beta-thujaplicin (i.e. 2-hydroxy-4-(1-methylethyl)-2,4,6-cycloheptatrien-1-one) [Homo sapiens]; beta-thujaplicinol (i.e. 2,7-dihydroxy-4-(1-methylethyl)-2,4,6-cycloheptatrien-1-one) [Escherichia coli, Homo sapiens]; gamma-thujaplicin (i.e. 2-hydroxy-5-(1-methylethyl)-2,4,6-cycloheptatrien-1-one, slight inhibition) [Escherichia coli]; gamma-thujaplicin (i.e. 2-hydroxy-5-(1-methylethyl)-2,4,6-cycloheptatrien-1-one) [Homo sapiens]; manicol (i.e. 1,2,3,4-tetrahydro-2,7-dihydroxy-9-methyl-2-(1-methylethyl)-6H-benzocyclohepten-6-one) [Escherichia coli, Homo sapiens]; selectivity of tropolone derivatives for RNase H, IC50 values, inhibition mechanism, overview [Escherichia coli, Homo sapiens]; nootkatin (i.e. 2-hydroxy-5-(3-methyl-2-butenyl)-4-(1-methylethyl)-2,4,6-cycloheptatrien-1-one, slight inhibition) [Escherichia coli]; nootkatin (i.e. 2-hydroxy-5-(3-methyl-2-butenyl)-4-(1-methylethyl)-2,4,6-cycloheptatrien-1-one) [Homo sapiens]; tropolone (i.e. 2-hydroxy-2,4,6-cycloheptatrien-1-one, slight inhibition) [Escherichia coli]; tropolone (i.e. 2-hydroxy-2,4,6-cycloheptatrien-1-one) [Homo sapiens]
Names used: ribonuclease H [Escherichia coli, Homo sapiens]; RNase H [Escherichia coli, Homo sapiens]

Livesay, D.R.; Jacobs, D.J. Conserved quantitative stability/flexibility relationships (QSFR) in an orthologous RNase H pair (2006), Proteins, 62, 130-143.
Organisms: Escherichia coli, Thermus thermophilus
Reaction and mechanism: Endonucleolytic cleavage to a 5'-phosphomonoester (evolutionary conserved flexible regions are important for catalysis, structure function relationship, enthalpic/entropic compensation mechanism, overview) [Thermus thermophilus, Escherichia coli]
Natural substrates and products: DNA-RNA duplex + H2O -> ? (specific cleavage of the RNA part) [Thermus thermophilus, Escherichia coli]
KM: thermodynamics, heat capacity measurement, thermal stability and flexibility of the enzyme [Thermus thermophilus, Escherichia coli]
Subunits: identification and analysis of folding core and flexible regions, which are evolutionary conserved important for catalysis, conserved quantitative stability/flexibility relationships, QSFR, overview [Thermus thermophilus, Escherichia coli]
Thermal stability: melting temperature is 66°C, conserved quantitative stability/flexibility relationships, QSFR, thermodynamics, thermal stability and flexibility of the enzyme [Escherichia coli]; melting temperature is 86°C, conserved quantitative stability/flexibility relationships, QSFR, thermodynamics, thermal stability and flexibility of the enzyme [Thermus thermophilus]
Names used: RNase H [Thermus thermophilus, Escherichia coli]

Loukachevitch, L.V.; Egli, M. Crystallization and preliminary X-ray analysis of Escherichia coli RNase HI-dsRNA complexes (2007), Acta Crystallogr. Sect. F, 63, 84-88.
Organisms: Escherichia coli
Substrates and products: DNA-RNA hybrid + H2O -> DNA + 5'-phosphonucleotides (RNase H binds RNA-DNA hybrid and double-stranded RNA duplexes with similar affinity, but only cleaves the RNA in the former in a specific manner, substrate recognition, overview)
Crystal structure: RNase HI-dsRNA enzyme-inhibitor complexes with 9-mer and 10-mer RNA, sitting-drop vapor-diffusion method, 0.001-0.002 ml of 0.11-0.15 mM protein solution is mixed with an equal volume of reservoir solution containing 50 mM bis-Tris, pH 6.1, 12.5% PEG 3350, 25 mM NaCl, 2 mM MgCl2 and 1 mM TCEP, addition of 20 mM HEPES pH 8.0, 16% PEG 3350, molecular replacement, X-ray diffraction structure determination and anaylsis at 3.5-4.0 A resolution
Cloning: overexpression in strain BL21(DE3)
Names used: RNase HI

Tang, X.; Dmochowski, I.J. Controlling RNA digestion by RNase H with a light-activated DNA hairpin (2006), Angew. Chem., 45, 3523-3526.
Organisms: Homo sapiens
Natural substrates and products: DNA-RNA hybrid + H2O -> DNA + 5'-phosphonucleotides (strategy for regulating RNA digestion by RNase H by using a light-activated DNA hairpin, overview)
Substrates and products: DNA-RNA hybrid + H2O -> DNA + 5'-phosphonucleotides; design of a light-activated DNA hairpin to control the RNase H-mediated hydrolysis of mRNA, overview
Activators (+): mRNA/antisense oligodeoxynucleotide duplex formation activates RNase H-mediated hydrolysis of mRNA
KM: thermodynamics, overview
pH optimum: 8 (assay at)
Temperature optimum: 37 °C (assay at)
Thermal stability: melting temperatures for duplexes of antisense oligodeoxynucleotide with RNA-15 and RNA-20 were 63°C and 70°C, respectively
Application: molecular biology (the enzyme can be useful in regulation of RNA degradation in applications of technologies involving mRNA, method development, overview)
Names used: RNase H

Honcharenko, D.; Barman, J.; Varghese, O.P.; Chattopadhyaya, J. Comparison of the RNase H cleavage kinetics and blood serum stability of the north-conformationally constrained and 2-alkoxy modified oligonucleotides (2007), Biochemistry, 46, 5635-5646.
Organisms: Escherichia coli
Substrates and products: DNA-(1',2'-methylene-bridged azetidine-T)-antisense-RNA hybrid + H2O -> ?; DNA-(2'-alkoxy-1',2'-methylene-bridged azetidine-T)-antisense-RNA hybrid + H2O -> ?; DNA-(aza-ENA-T)-antisense-RNA hybrid + H2O -> ?; DNA-(azetidine-T)-antisense-RNA hybrid + H2O -> ?; DNA-(oxetane-T)-antisense-RNA hybrid + H2O -> ?; DNA-RNA hybrid + H2O -> DNA + 5'-phosphonucleotides; determination of RNase H cleavage potential of the RNA strand basepaired with the complementary antisense oligonucleotides containing North-East conformationally constrained 1',2'-methylene-bridged azetidine-T and oxetane-T nucleosides, North-constrained 2',4'-ethylene-bridged aza-ENA-T nucleoside, and 2'-alkoxy modified nucleosides, i.e. 2'-O-Me-T and 2'-O-MOE-T modifications, molecular dynamics, overview
Metals and ions: Mg2+
KM: binding affinity of the chimeric antisense oligonucleotides to the target RNA and DNA, Michaelis-Menten kinetics, overview, dependence of the initial velocity on the substrate concentration, overview; 0.000064 mM for DNA-RNA hybrid (pH 7.5, 21°C); 0.000083 mM for DNA-(oxetane-T)-antisense-RNA hybrid (pH 7.5, 21°C); 0.000122 mM for DNA-(1',2'-methylene-bridged azetidine-T)-antisense-RNA hybrid (pH 7.5, 21°C); 0.000236 mM for DNA-(azetidine-T)-antisense-RNA hybrid (pH 7.5, 21°C); 0.000242 mM for DNA-(2'-alkoxy-1',2'-methylene-bridged azetidine-T)-antisense-RNA hybrid (pH 7.5, 21°C); 0.000532 mM for DNA-(aza-ENA-T)-antisense-RNA hybrid (pH 7.5, 21°C)
kcat: 1.47 s-1 for DNA-(oxetane-T)-antisense-RNA hybrid (pH 7.5, 21°C); 1.54 s-1 for DNA-RNA hybrid (pH 7.5, 21°C); 2.13 s-1 for DNA-(azetidine-T)-antisense-RNA hybrid (pH 7.5, 21°C); 2.43 s-1 for DNA-(1',2'-methylene-bridged azetidine-T)-antisense-RNA hybrid (pH 7.5, 21°C); 2.5 s-1 for DNA-(2'-alkoxy-1',2'-methylene-bridged azetidine-T)-antisense-RNA hybrid (pH 7.5, 21°C); 3.97 s-1 for DNA-(aza-ENA-T)-antisense-RNA hybrid (pH 7.5, 21°C)
Source tissue: commercial preparation
pH optimum: 7.5 (assay at)
Temperature optimum: 21 °C (assay at)
Temperature range: 20-70 °C
Names used: RNase H

Patureau, B.M.; Hudson, R.H.; Damha, M.J. Induction of RNase H activity by arabinose-peptide nucleic acid chimeras (2007), Bioconjug. Chem., 18, 421-430.
Organisms: Homo sapiens
Natural substrates and products: DNA-RNA hybrid + H2O -> DNA + 5'-phosphonucleotides
Substrates and products: peptide nucleic acid - 2'-deoxy 2'-fluoroarabinonucleic acid hybrid + H2O -> ? (chimeric oligomers possessing a single central peptide nucleic acid insert are capable of forming hybrid duplexes with complementary RNA, although with diminished thermal stability in comparison to the unmodified oligomers); peptide nucleic acid - DNA + H2O -> ? (chimeric oligomers possessing a single central peptide nucleic acid insert are capable of forming hybrid duplexes with complementary RNA, although with diminished thermal stability in comparison to the unmodified oligomers)
Metals and ions: Mg2+
Activators (+): ability of the DNA and 2'-FANA oligomers of mixed-base composition to elicit human RNase H1 degradation of complementary RNA that is either unstructured or as a hairpin, overview
pH optimum: 7.8 (assay at)
Temperature optimum: 37 °C (assay at)
Names used: RNase H

Bastock, J.A.; Webb, M.; Grasby, J.A. The pH-dependence of the Escherichia coli RNase HII-catalysed reaction suggests that an active site carboxylate group participates directly in catalysis (2007), J. Mol. Biol., 368, 421-433.
Organisms: Escherichia coli
Reaction and mechanism: Endonucleolytic cleavage to a 5'-phosphomonoester (possible mechanisms for the RNase HII-catalysed reaction consistent with the pH-dependent behaviour of the enzyme, the active sites of RNase H enzymes contain a cluster of four strictly conserved carboxylate groups, requirement for ionisation of an active site carboxylic acid for metal ion binding or correct positioning of metal ion in the enzyme-substrate complex and a role for a second active site carboxylate in general base catalysis)
Substrates and products: DNA-RNA hybrid + H2O -> ? (RNase HII specifically catalyses the hydrolysis of phosphate diester linkages contained within the RNA portion of DNA/RNA hybrids, usage of 5'-fluorescent oligodeoxynucleotide substrates)
Metals and ions: Mg2+ (activates)
KM: Michaelis-Menten kinetics with different DNA-RNA hybrids
kcat: the logarithm of the turnover number of the enzyme increases steeply with pH until a pH-independent region is reached close to neutrality
pH optimum: 6.5 (the logarithm of the turnover number of the enzyme increases steeply with pH until a pH-independent region is reached close to neutrality, the pH-dependence of log 1/KM is a sigmoidal curve reaching a maximal value at higher pH, suggesting deprotonation of a residue stabilises substrate binding)
pH range: 6.5-8
Cloning: overexpression of RNase HII in strain Bl21 (DE3)
Purification: recombinant RNase HII from strain BL21(DE3) to near homogeneity by a combination of ion exchange and affinity chromatography
Names used: ribonuclease H; RNase HII

Yarrington, R.M.; Chen, J.; Bolton, E.C.; Boeke, J.D. Mn2+ suppressor mutations and biochemical communication between Ty1 reverse transcriptase and RNase H domains (2007), J. Virol., 81, 9004-9012.
Organisms: Saccharomyces cerevisiae
Protein: strains JB740 and yEB104A
Natural substrates and products: DNA-RNA hybrid + H2O -> ssDNA + 5'-phosphomonoester oligonucleotides (in the pause of minus strang synthesis, RNAse H degrades the RNA template, with the exception of the polypurine tract sequence, immediately upstream of U3, which serves as a primer for plus-strand synthesis)
Metals and ions: Mg2+
Inhibitors (-): Mn2+ (Mn2+ inhibition of in vitro reverse transcriptase activity is greatly reduced in all the suppressor mutants, whereas RNAse H activity and cleavage specificity remain largely unchanged)
Variants: I183M (site-directed mutagenesis in the polymerase domain, the mutation results in a Mn2+ suppressor mutant less sensitive to Mn2+ inhibition); M520I (site-directed mutagenesis in the RNase H domain, the mutation results in a Mn2+ suppressor mutant less sensitive to Mn2+ inhibition); M520V (site-directed mutagenesis in the RNase H domain, the mutation results in a Mn2+ suppressor mutant less sensitive to Mn2+ inhibition); generation of Ty1 reverse transcriptase/RNase H Mn2+ suppressor mutants capable of increased Ty1 transposition in pmr1DELTA cells for Mn2+ inhibition analysis, PMR1 codes for a P-type ATPase that regulates intracellular calcium and manganese ion homeostasis, and pmr1 mutants accumulate elevated intracellular manganese levels and display 100-fold less transposition than PMR1+ cells, suppressor point mutations localize not to the reverse transcriptase itself but to the RNase H domain of the protein, overview; N398D (site-directed mutagenesis in the RNase H domain, the mutation results in a Mn2+ suppressor mutant less sensitive to Mn2+ inhibition); S392C (site-directed mutagenesis in the RNase H domain, the mutation results in a Mn2+ suppressor mutant less sensitive to Mn2+ inhibition); S442P (site-directed mutagenesis in the RNase H domain, the mutation results in a Mn2+ suppressor mutant less sensitive to Mn2+ inhibition); S469G (site-directed mutagenesis in the RNase H domain, the mutation results in a Mn2+ suppressor mutant less sensitive to Mn2+ inhibition); T467A (site-directed mutagenesis in the connection domain, the mutation results in a Mn2+ suppressor mutant less sensitive to Mn2+ inhibition); Y299C (site-directed mutagenesis in the RNase H domain, the mutation results in a Mn2+ suppressor mutant less sensitive to Mn2+ inhibition)
pH optimum: 7.8 (assay at)
Temperature optimum: 22 °C (assay at)
Names used: RNase H; Ty1 reverse transcriptase/RNase H

Liang, R.; Liu, X.; Pei, D.; Liu, J. Biochemical characterization and functional complementation of ribonuclease HII and ribonuclease HIII from Chlamydophila pneumoniae AR39 (2007), Microbiology, 153, 787-793.
Organisms: Chlamydia pneumoniae, Chlamydia pneumoniae AR39
Protein: RNases HII and HIII, encoded in ORFs CP0654 and CP0782 [Chlamydia pneumoniae, Chlamydia pneumoniae AR39]
Substrates and products: 12bp-RNA-DNA hybrid + H2O -> ? (RNase HII cleaves the 12 bp RNA-DNA substrate at multiple sites, but RNase HIII at only one site) [Chlamydia pneumoniae, Chlamydia pneumoniae AR39]; 35 bp DNA-RNA-DNA/DNA chimeric hybrid + H2O -> ? [Chlamydia pneumoniae, Chlamydia pneumoniae AR39]; substrate specificity and involved active site residues of RNases HII and HIII, overview [Chlamydia pneumoniae, Chlamydia pneumoniae AR39]
Metals and ions: Mg2+ [Chlamydia pneumoniae]
Variants: Chlamydophila pneumoniae RNase HII can complement both Escherichia coli RNase HII and RNase HI, but Chlamydophila pneumoniae RNase HIII can only complement the latter [Chlamydia pneumoniae]
pH optimum: 9-10 [Chlamydia pneumoniae]
pH range: 5-12 [Chlamydia pneumoniae]
Temperature optimum: 30 °C (assay at) [Chlamydia pneumoniae]
Thermal stability: 70 °C (neither Chlamydophila pneumoniae RNase HII nor Chlamydophila pneumoniae RNase HIII is thermostable) [Chlamydia pneumoniae]
Cloning: expression of RNase HII and RNase HIII in the enzyme-deficient Escherichia coli strain DY329, complementation assay, Chlamydophila pneumoniae RNase HII can complement both Escherichia coli RNase HII and RNase HI, but Chlamydophila pneumoniae RNase HIII can only complement the latter [Chlamydia pneumoniae]
Names used: RNase HII [Chlamydia pneumoniae]; RNase HIII [Chlamydia pneumoniae]

Lima, W.F.; Rose, J.B.; Nichols, J.G.; Wu, H.; Migawa, M.T.; Wyrzykiewicz, T.K.; Vasquez, G.; Swayze, E.E.; Crooke, S.T. The positional influence of the helical geometry of the heteroduplex substrate on human RNase H1 catalysis (2007), Mol. Pharmacol., 71, 73-82.
Organisms: Homo sapiens
Substrates and products: DNA-2'-methoxyethoxy RNA hybrid -> ? (chimeric substrates containing a central DNA region with flanking northern-biased 2'-methoxyethyl nucleotides hybridized to complementary RNA, enhanced cleavage rates are observed for the eastern-biased 2'-ara-fluorothymidine and bulge inducing N-methylthymidine modifications positioned at the 5'-DNA/3'-MOE junction as well as the southern-biased 2'-methylthiothymidine and conformationally flexible tetrafluoroindole modifications positioned at the 5'-MOE/3'-DNA junction, overview); substrate specificity of RNase H1 with modifies heteroduplexes, overview
Inhibitors (-): chimeric substrates containing 2'-methoxyethyl nucleotides inhibit human RNase H1 activity
pH optimum: 7.5 (assay at)
Temperature optimum: 24 °C (assay at)
Names used: RNase H1

Lima, W.F.; Rose, J.B.; Nichols, J.G.; Wu, H.; Migawa, M.T.; Wyrzykiewicz, T.K.; Siwkowski, A.M.; Crooke, S.T. Human RNase H1 discriminates between subtle variations in the structure of the heteroduplex substrate (2007), Mol. Pharmacol., 71, 83-91.
Organisms: Homo sapiens
Natural substrates and products: DNA-RNA hybrid + H2O -> DNA + 5'-phosphonucleotides
Substrates and products: DNA-2'-methoxyethoxy-antisense RNA hybrid + H2O -> ? (2'-methoxyethoxy nucleotides, positioned at the 3' and 5' poles, into the antisense oligodeoxyribonucleotide of the heteroduplex to alter the helical geometry of the substrate); selective substrate recognition by RNase H1
Metals and ions: Mg2+
KM: multiple-turnover kinetics with heteroduplexes
pH optimum: 7.5 (assay at)
Temperature optimum: 37 °C (assay at)
Cloning: expression of His-tagged RNase H1 in Escherichia coli strain BL21(DE3)
Purification: recombinant His-tagged RNase H1 from Escherichia coli strain BL21(DE3) by nickel affinity and anion exchange chromatography followed by reverse phase chromatography
Names used: RNase H1

Hou, J.; Liu, X.; Zheng, Y.; Liu, J. A method for HLA genotyping using the specific cleavage of DNA-rN1-DNA/DNA with RNase HII from Chlamydia pneumoniae (2007), Oligonucleotides, 17, 433-443.
Organisms: Chlamydia pneumoniae
Substrates and products: DNA-rN1-DNA/DNA + H2O -> ? (specific cleavage by RNase HII at the 5'-side of the ribonucleotide, cleavage efficiencies of the perfectly matched DNA-rN1-DNA/DNA duplexes are higher than those carrying a mismatched ribonucleotide); development of a CpRNase HII-based method for activity assay and detection: DNA-rN1-DNA fragments are modified with a fluorophore at the 5'-end and a quencher at the 3'-end to generate molecular beacons, which hybridize with single-stranded DNA to be cleaved by CpRNase HII, the method is suitable for large-scale genotyping, overview
Metals and ions: Mg2+ (required)
Specific activity: development and validation of a CpRNase HII-based method for activity assay and detection: DNA-rN1-DNA fragments are modified with a fluorophore at the 5'-end and a quencher at the 3'-end to generate molecular beacons, which hybridize with single-stranded DNA to be cleaved by CpRNase HII, the method is suitable for large-scale genotyping, overview
pH optimum: 8 (assay at)
Temperature optimum: 37 °C (assay at)
Names used: RNase HII

Pallan, P.S.; Egli, M. Insights into RNA/DNA hybrid recognition and processing by RNase H from the crystal structure of a non-specific enzyme-dsDNA complex (2008), Cell Cycle, 7, 2562-2569.
Organisms: Halalkalibacterium halodurans
Protein: rnhA (Q9KEI9)
Natural substrates and products: member of the nucleotidyl-transferase superfamily and endo-nucleolytically cleaves the RNA portion in RNA/DNA hybrids and removes RNA primers from Okazaki fragments. Enzyme binds RNA and DNA duplexes but is unable to cleave either
Metals and ions: Mg2+ (the inability of the enzyme to cleave DNA is due to the deviating curvature of the DNA strand relative to the substrate RNA strand and the absence of Mg2+ at the active site)
Names used: ribonuclease HI; RNase H

Moriguchi, T.; Sakai, H.; Suzuki, H.; Shinozuka, K. Spermine moiety attached to the C-5 position of deoxyuridine enhances the duplex stability of the phosphorothioate DNA/complementary DNA and shows the susceptibility of the substrate to RNase H (2008), Chem. Pharm. Bull., 56, 1259-1263.
Organisms: Escherichia coli
Names used: RNase H

De Vivo, M.; Dal Peraro, M.; Klein, M.L. Phosphodiester cleavage in ribonuclease H occurs via an associative two-metal-aided catalytic mechanism (2008), J. Am. Chem. Soc., 130, 10955-10962.
Organisms: Halalkalibacterium halodurans
Protein: rnhA (Q9KEI9)
Substrates and products: DNA-RNA hybrid + H2O -> ?
Metals and ions: Mg2+ (the two Mg2+ support the formation of a meta-stable phosphorane intermediate along the reaction)
Variants: D132N (perturbs the coordination shell of the A-site Mg2+); D192N (crystallographic model. Although the mutant enzyme is completely inactive, D192N substitution supposedly does not significantly affect the active site architecture)
Names used: ribonuclease H; RNase H

Fuji, H.; Urano, E.; Futahashi, Y.; Hamatake, M.; Tatsumi, J.; Hoshino, T.; Morikawa, Y.; Yamamoto, N.; Komano, J. Derivatives of 5-nitrofuran-2-carboxylic acid carbamoyl methyl ester inhibit RNase H activity associated with HIV-1 reverse transcriptase (2009), J. Med. Chem., 52, 1380-1387.
Organisms: Homo sapiens
Substrates and products: DNA-RNA duplex + H2O -> ?
Inhibitors (-): 5-nitrofuran-2-carboxylic acid [[4-(4-bromophenyl)-thiazol-2-yl]-(tetrahydrofuran-2-ylmethyl)-carbamoyl]-methyl ester (derivative of 5-nitrofuran-2-carboxylic acid carbamoyl methyl ester. 20-25 microM effectively inhibit HIV-1 replication)
IC50: no inhibitory activity against human RNase H1 for 5-nitrofuran-2-carboxylic acid adamantan-1-carbamoyl methyl ester; 0.05 mM for 5-nitrofuran-2-carboxylic acid [[4-(4-bromophenyl)-thiazol-2-yl]-(tetrahydrofuran-2-ylmethyl)-carbamoyl] methyl ester (inhibitory activity against human RNase H1. IC50 value about 50 microM)
Names used: RNase H; RNase H1

Zhou, Z.; Feng, H.; Ghirlando, R.; Bai, Y. The high-resolution NMR structure of the early folding intermediate of the Thermus thermophilus ribonuclease H (2008), J. Mol. Biol., 384, 531-539.
Organisms: Thermus thermophilus
Protein: rnhA (P29253)
Variants: populating the folded region of the intermediate mimic by protein engineering
Subunits: monomer (enzyme is composed of five alpha-helices (A to E) and five beta-strands (I to V). The intermediate mimic is a monomer)
Molecular weight: 12800 Da (intermediate mimic, ultracentrifugation experiments); 13000 Da (intermediate mimic, gel filtration)
Thermal stability: 75 °C (melting temperature curve of the intermediate mimic shown. The heat denaturation experiment shows that this intermediate mimic unfolds cooperatively as temperature increases, with a melting temperature (Tm) of about 75°C)
Purification: using Ni-NTA agarose and reverse-phase HPLC
Names used: ribonuclease H; RNase H

Bigot, A.; Raynaud, C.; Dubail, I.; Dupuis, M.; Hossain, H.; Hain, T.; Chakraborty, T.; Charbit, A. lmo1273, a novel gene involved in Listeria monocytogenes virulence (2009), Microbiology, 155, 891-902.
Organisms: Listeria monocytogenes EGD-e
Protein: rnhB (Q8Y7K4)
Variants: lmo1273 can complement an Escherichia coli rnhA-rnhB thermosensitive growth phenotype, suggesting that it encodes a functional RNase H. DELTAlmo1273: Chromosomal deletion mutant. Inactivation of lmo1273 provokes a strong attenuation of virulence in the mouse model, and kinetic studies in infected mice reveals that multiplication of the lmo1273 mutant in target organs is significantly impaired. DELTAlmo1272/DELTA1273 double mutant. MIC2067-lmo1273 using the Escherichia coli strain MIC2067 (an rnhA-rnhB double mutant strain) and transformed it with plasmid pTrc99A-lmo1273, carrying the lmo1273 gene under IPTG-inducible promoter control
Names used: lmo1273; RNase H; RNase HII

Salon, J.; Jiang, J.; Sheng, J.; Gerlits, O.O.; Huang, Z. Derivatization of DNAs with selenium at 6-position of guanine for function and crystal structure studies (2008), Nucleic Acids Res., 36, 7009-7018.
Organisms: Halalkalibacterium halodurans
Protein: rnhA (Q9KEI9)
Variants: D132N (the plasmid expressing Bacillus halodurans RNase H)
Crystal structure: crystallization of a ternary complex of the DNA (containing 2'-deoxy-6-selenoguanosine), RNA and RNase H
Names used: RNase H

Watkins, H.A.; Baker, E.N. Structural and functional characterisation of an RNase HI domain from the bifunctional protein Rv2228c from Mycobacterium tuberculosis (2010), J. Bacteriol., 192, 2878-2886.
Organisms: Mycobacterium tuberculosis, Mycobacterium tuberculosis H37Rv
Protein: Rv2228c (P9WLH5) (bifunctional protein, the N-terminal domain is homologous with prokaryotic and eukaryotic RNase H domains and the C-terminal domain with alpha-ribazole phosphatase CobC) [Mycobacterium tuberculosis, Mycobacterium tuberculosis H37Rv]
Substrates and products: RNA-DNA duplex + H2O -> ? (substrate both for full-lentgh enzyme and isolated RNase H N-terminal RNase H domain) [Mycobacterium tuberculosis, Mycobacterium tuberculosis H37Rv]; RNA-RNA duplex + H2O -> ? (substrate both for full-lentgh enzyme and isolated RNase H N-terminal RNase H domain) [Mycobacterium tuberculosis, Mycobacterium tuberculosis H37Rv]
Variants: fusion protein of maltose binding protein and the N-terminal RNase H domain shows RNase H activity with a hybrid RNA/DNA substrate as well as double-stranded RNase activity. The full-length protein has additional CobC activity [Mycobacterium tuberculosis]
Crystal structure: fusion protein of maltose binding protein and the N-terminal RNase H domain, to 2.2.5 A resolution. Protein is monomeric in solution but associates in the crystal to form a dimer [Mycobacterium tuberculosis]
Cloning: expression in Escherichia coli [Mycobacterium tuberculosis]
Names used: Rv2228c [Mycobacterium tuberculosis]

Kitamura, S.; Fujishima, K.; Sato, A.; Tsuchiya, D.; Tomita, M.; Kanai, A. Characterization of RNase HII substrate recognition using RNase HII-argonaute chimaeric enzymes from Pyrococcus furiosus (2010), Biochem. J., 426, 337-344.
Organisms: Pyrococcus furiosus
Protein: rnhB (Q8U036)
Substrates and products: RNA-DNA duplex + H2O -> ?; RNA-RNA duplex + H2O -> ? (reaction occurs in presence of Mn2+-ions. Residues D110, R113 and F114 are responsible for the activity, the residues are located in the region that discriminates DNA from RNA in the non-substrate strand of the duplexes)
Metals and ions: Mn2+ (wild-type digests RNA-RNA duplexes in presence of Mn2+)
KM: 0.00012 mM for RNA-DNA duplex (mutant F114E, 50°C, presence of Mn2+); 0.00012 mM for RNA-DNA duplex (wild-type, 50°C, presence of Mg2+); 0.00012 mM for RNA-DNA duplex (wild-type, 50°C, presence of Mn2+); 0.00014 mM for RNA-DNA duplex (mutant A115E, 50°C, presence of Mn2+); 0.0002 mM for RNA-DNA duplex (mutant R113E, 50°C, presence of Mn2+); 0.0013 mM for RNA-RNA duplex (wild-type, 50°C, presence of Mn2+)
kcat: 0.0005 s-1 for RNA-RNA duplex (wild-type, 50°C, presence of Mn2+); 0.0068 s-1 for RNA-DNA duplex (mutant F114E, 50°C, presence of Mn2+); 0.11 s-1 for RNA-DNA duplex (mutant R113E, 50°C, presence of Mn2+); 0.188 s-1 for RNA-DNA duplex (wild-type, 50°C, presence of Mn2+); 0.255 s-1 for RNA-DNA duplex (mutant A115E, 50°C, presence of Mn2+); 0.283 s-1 for RNA-DNA duplex (wild-type, 50°C, presence of Mg2+)
Variants: A115E (partially enhanced nuclease activity for the RNA-DNA duplex substrate); F114E (reduced nuclease activity respectively for the RNA-DNA duplex substrate); R113E (partially reduced nuclease activity respectively for the RNA-DNA duplex substrate)
Subunits: x * 26000, SDS-PAGE
Molecular weight: 26000 Da (x * 26000, SDS-PAGE)
Crystal structure: three-dimensional structural model of RNase HII complexed with its substrate, suggests that the amino acids D110, R113 and F114 are located in the region that discriminates DNA from RNA in the non-substrate strand of RNA-RNA
Cloning: expression in Escherichia coli

Ratcliff, K.; Corn, J.; Marqusee, S. Structure, stability, and folding of ribonuclease H1 from the moderately thermophilic Chlorobium tepidum: comparison with thermophilic and mesophilic homologues (2009), Biochemistry, 48, 5890-5898.
Organisms: Chlorobaculum tepidum
Protein: rnh (Q93SU7)
Variants: C33A/C63A/C133A (cysteine-free mutant, crystallization data)
Thermal stability: 66.5 °C (Tm, cysteine-free mutant C33A/C63A/C133A); 68.5 °C (Tm, wild-type)
Crystal structure: mutant C33A/C63A/C133A to 1.6 A resolution. Space group P1
Cloning: expression in Escherichia coli

Hu, D.; Pu, F.; Huang, Z.; Ren, J.; Qu, X. A quadruplex-based, label-free, and real-time fluorescence assay for RNase H activity and inhibition (2010), Chemistry, 16, 2605-2610.
Organisms: Escherichia coli
Source tissue: commercial preparation
Application: analysis (quadruplex-based fluorescence assay for sensitive, facile, real-time, and label-free detection of RNase H activity and inhibition by using a G-quadruplex formation strategy. A RNA-DNA substrate is prepared, with the DNA strand designed as a quadruplex-forming oligomer. Upon cleavage of the RNA strand by RNase H, the released G-rich DNA strand folds into a quadruplex in the presence of monovalent ions and interacts with a specific G-quadruplex binder, N-methyl mesoporphyrin IX, giving a dramatic increase in fluorescence and serving as a reporter of the reaction. The assay is simple in design, fast in operation and convenient)

Rohman, M.S.; Tadokoro, T.; Angkawidjaja, C.; Abe, Y.; Matsumura, H.; Koga, Y.; Takano, K.; Kanaya, S. Destabilization of psychrotrophic RNase HI in a localized fashion as revealed by mutational and X-ray crystallographic analyses (2009), FEBS J., 276, 603-613.
Organisms: Shewanella oneidensis MR-1
Protein: rnhA (Q8EE30)
Substrates and products: RNA-DNA duplex + H2O -> ?
Specific activity: 3.4 µmol/min/mg (mutant N29K/D39G/M76V/K90N/R97G/D136H, 30°C); 5.1 µmol/min/mg (mutant D136H, 30°C); 5.1 µmol/min/mg (mutant N29K/D39G/M76V/K90N/R97G, 30°C); 5.5 µmol/min/mg (mutant N29K/D39G/M76V/K90N, 30°C); 7.7 µmol/min/mg (mutant R97G, 30°C); 7.8 µmol/min/mg (wild-type, 30°C)
Variants: D136H (stabilization in melting temperature by 9.7 degrees and 6.1 kJ per mol. 65% odf wild-type activity); N29K/D39G/M76V/K90N (stabilization in melting temperature by 18.7 degrees. 70% odf wild-type activity); N29K/D39G/M76V/K90N/R97G (stabilization in melting temperature by 22.1 degrees. 65% of wild-type activity); N29K/D39G/M76V/K90N/R97G/D136H (stabilization in melting temperature by 28.8 degrees. 43% of wild-type activity); R97G (stabilization in melting temperature by 5.4 degrees and 3.5 kJ per mol. 99% of wild-type activity)
Thermal stability: 30.4 °C (Tm of wild-type); 35.8 °C (Tm of mutant R97G); 40.1 °C (Tm of mutant D136H); 49.1 °C (Tm of mutant N29K/D39G/M76V/K90N); 52.5 °C (Tm of mutant N29K/D39G/M76V/K90N/R97G); 59.2 °C (Tm of mutant N29K/D39G/M76V/K90N/R97G/D136H)
Crystal structure: N29K/D39G/M76V/K90N/R97G/D136H mutant, to 2.5 A resolution. The main chain fold and interactions of the side-chains of the RNase HI protein are basically identical to those of the wild-type protein, except for the mutation sites. The mutations independently affect the protein structure, and the thermostabilizing effects of the mutations are roughly additive

Shaban, N.M.; Harvey, S.; Perrino, F.W.; Hollis, T. The structure of the mammalian RNase H2 complex provides insight into RNA.NA hybrid processing to prevent immune dysfunction (2010), J. Biol. Chem., 285, 3617-3624.
Organisms: Mus musculus
Protein: Rnaseh2a (Q9CWY8)
Reaction and mechanism: Endonucleolytic cleavage to a 5'-phosphomonoester (active site geometry suggests a two-metal ion-dependent catalytic mechanism)
Variants: D142N (mutation in strictly positionally conserved acidic residues, complete loss of activity); D170N (mutation in strictly positionally conserved acidic residues, complete loss of activity); D34N (mutation in strictly positionally conserved acidic residues, complete loss of activity); E35A (mutation in strictly positionally conserved acidic residues, complete loss of activity); G37S (mutation in subunit H2A identified in patients with Aicardi-Goutieres' syndrome. Mutation appears to distort the active site accounting for the demonstrated substrate specificity modification)
Subunits: trimer (heterotrimeric complex of the RNase H2A, RNase H2B, and RNase H2C proteins, crystallization data)
Crystal structure: heterotrimeric complex of the RNase H2A, RNase H2B, and RNase H2C proteins, to 3.1 A resolution. The overall structure reveals an elongated arrangement of the subunits with the H2C protein in the middle flanked by the H2A and H2B proteins on the ends. Construction of a model for an Okazaki fragment binding to the mouse RNase H2 complex. In the model, the double-stranded RNA-DNA molecule runs through the active site cleft and is positioned to make several favorable electrostatic interactions and no significant steric clashes with the protein. The RNA-DNA hybrid is situated so that the target phosphodiester bond is in the proper orientation for nucleophile attack initiated by a two-metal ion chemistry